A human signalling or metabolic network element (an asterisk marks a variant)

Definition
P30II -> (MYC+TRRAP+KAT5) => CCND2

Steps
1. P30II (p30II) activates (MYC+TRRAP+KAT5).
2. (MYC+TRRAP+KAT5) induces expression of CCND2.

Perturbants
- K23068 (P30II)  p30II; HTLV-1 accessory protein p30II

Genes
- MYC; MYC proto-oncogene, bHLH transcription factor (GeneID 4609)
- TRRAP; transformation/transcription domain associated protein (GeneID 8295)
- KAT5; lysine acetyltransferase 5 (GeneID 10524)
- CCND2; cyclin D2 (GeneID 894)

This network is HTLV-1 p30II to c-myc-mediated transcription.
KEGG network element N00489, Homo sapiens
Type: Pathogen

Network maps
- Human T-cell leukemia virus 1 (HTLV-1) (nt06160)

Pathways
- Human T-cell leukemia virus 1 infection (hsa05166)

Diseases
- Adult T-cell leukemia (H00009)

References
- Awasthi S et al. A human T-cell lymphotropic virus type 1 enhancer of Myc transforming potential stabilizes Myc-TIP60 transcriptional interactions. Mol Cell Biol 25:6178-98 (2005) PMID:15988028
